Pathway: S-adenosyl-L-methionine biosynthesis
Organism: Xylella fastidiosa (strain M23)

Class: Amino-acid biosynthesis

Sub-pathway: S-adenosyl-L-methionine from L-methionine
Step 1 of 1: S-adenosylmethionine synthase, gene metK (XfasM23_1771), UniProt B2I898, EC 2.5.1.6
  L-methionine + ATP + H2O = S-adenosyl-L-methionine + phosphate + diphosphate [RHEA:21080]
  Cofactors: Mg(2+), K(+)
  Location: Cytoplasm
  Function: Catalyzes the formation of S-adenosylmethionine (AdoMet) from methionine and ATP. The overall synthetic reaction is composed of two sequential steps, AdoMet formation and the subsequent tripolyphosphate hydrolysis which occurs prior to release of AdoMet from the enzyme.
  Evidence for the pathway: by sequence model
